SBML model, repository dilawar/drawsbml: Glucose metabolism (part 3 of 3)

Organism: Homo sapiens
Annotated as: Reactome R-HSA-70326, GO:0006006

Glucose is the major form in which dietary sugars are made available to cells of the human body. Its breakdown is a major source of energy for all cells, and is essential for the brain and red blood cells. Glucose utilization begins with its uptake by cells and conversion to glucose 6-phosphate, which cannot traverse the cell membrane. Fates open to cytosolic glucose 6-phosphate include glycolysis to yield pyruvate, glycogen synthesis, and the pentose phosphate pathway. In some tissues, notably the liver and kidney, glucose 6-phosphate can be synthesized from pyruvate by the pathway of gluconeogenesis.

20. dihydroxyacetone phosphate + D-glyceraldehyde 3-phosphate <=> D-fructose 1,6-bisphosphate: DHAP [cytosol] [cytosol] + GA3P [cytosol] [cytosol] => F1,6PP [cytosol] [cytosol]
   catalyst: aldolase tetramer [cytosol] [cytosol]
   Reactome R-HSA-71495, GO:0004332, EC 4.1.2.13, PMID 7717389, PMID 3355497
   In this freely reversible cytosolic reaction, dihydroxyacetone phosphate and D-glyceraldehyde 3-phosphate react to form D-fructose 1,6-bisphosphate. The active form of aldolase, the enzyme that catalyzes the reaction, is a homotetramer. Three aldolase isozymes have been identified which differ in their patterns of expression in various adult tissues and during development but are otherwise functionally indistinguishable (Ali and Cox 1995; Dunbar and Fothergill-Gilmore 1988).
21. phosphoenolpyruvate + ADP => pyruvate + ATP: H+ [cytosol] [cytosol] + ADP [cytosol] [cytosol] + PEP [cytosol] [cytosol] => PYR [cytosol] [cytosol] + ATP [cytosol] [cytosol]
   catalyst: pyruvate kinase tetramer [cytosol] [cytosol]
   stimulator: F1,6PP [cytosol] [cytosol]
   inhibitors: cAMP [cytosol] [cytosol], ATP [nucleoplasm] [nucleoplasm], Ac-CoA [cytosol] [cytosol]
   Reactome R-HSA-71670, GO:0004743, EC 2.7.1.40, PMID 15996096, PMID 1896471, PMID 18191611, PMID 2040271, PMID 3126495, PMID 11960989
   Cytosolic pyruvate kinase catalyzes the transfer of a high-energy phosphate from phosphoenolpyruvate to ADP, forming pyruvate and ATP. This reaction, an instance of substrate-level phosphorylation, is essentially irreversible under physiological conditions.Four isozymes of human pyruvate kinase have been described, L, R, M1 and M2. Isozymes L and R are encoded by alternatively spliced transcripts of the PKLR gene; isozymes M1 and M2 are encoded by alternatively spliced transcripts of PKM2. In the body, L pyruvate kinase is found in liver (Tani et al. 1988), R in red blood cells (Kanno et al. 1991), M1 in muscle, heart and brain (Takenaka et al. 1991), and M2 in early fetal tissues and tumors (e.g., Lee et al. 2008). In all cases, the active form of the enzyme is a homotetramer, activated b
22. Phosphorylation of PF2K-Pase by PKA catalytic subunit: PFKFB1 dimer [cytosol] [cytosol] + 2 ATP [cytosol] [cytosol] => phosphoPFKFB1 dimer [cytosol] [cytosol] + 2 ADP [cytosol] [cytosol]
   catalyst: PKA catalytic subunit [cytosol] [cytosol]
   Reactome R-HSA-163773, GO:0045820, GO:0004691, EC 2.7.11.11, PMID 6281764
   Activated PKA (protein kinase A) phosphorylates serine 36 of the bifunctional 6-Phosphofructo-2-kinase /Fructose-2,6-bisphosphatase (PFKFB1) enzyme. This phosphorylation inhibits the enzyme's phosphofructokinase (PFK-2) activity while activating its phosphatase activity. As a result, cytosolic levels of Fructose-2,6-bisphosphate (F-2,6-P2) are reduced. F-2,6-P2 in turn is a key positive regulator of the committed step of glycolysis, so the net effect of this phosphorylation event is a reduced rate of glycolysis.
23. D-glyceraldehyde 3-phosphate + orthophosphate + NAD+ <=> 1,3-bisphospho-D-glycerate + NADH + H+: NAD+ [cytosol] [cytosol] + Pi [cytosol] [cytosol] + GA3P [cytosol] [cytosol] => NADH [cytosol] [cytosol] + 1,3BPG [cytosol] [cytosol] + H+ [cytosol] [cytosol]
   catalyst: GAPDH tetramers [cytosol] [cytosol]
   Reactome R-HSA-70449, GO:0004365, EC 1.2.1.12, PMID 2793178, PMID 18910716, PMID 183598, PMID 3170585, PMID 7144574, PMID 10714828
   Cytosolic glyceraldehyde 3-phosphate dehydrogenase catalyzes the reversible reaction of glyceraldehyde 3-phosphate, orthophosphate, and NAD+ to form NADH + H+ and 1,3-bisphosphoglycerate, the first energy rich intermediate of glycolysis. The biochemical details of this reaction were worked out by C and G Cori and their colleagues (Taylor et al. 1948; Cori et al. 1948).While there are multiple human glyceraldehyde 3-phosphate dehydrogenase-like pseudogenes, there is only one glyceraldehyde 3-phosphate dehydrogenase gene expressed in somatic tissue (Benham and Povey 1989; Heinz and Freimuller 1982; Ercolani et al. 1988), and studies of aged human erythrocytes suggest that variant forms of the enzyme arise as a result of post-translational modifications (Edwards et al. 1976). There is, howeve
24. D-fructose 1,6-bisphosphate <=> dihydroxyacetone phosphate + D-glyceraldehyde 3-phosphate: F1,6PP [cytosol] [cytosol] => DHAP [cytosol] [cytosol] + GA3P [cytosol] [cytosol]
   catalyst: aldolase tetramer [cytosol] [cytosol]
   Reactome R-HSA-71496, GO:0004332, EC 4.1.2.13, PMID 7717389, PMID 6696436, PMID 3355497
   Cytosolic aldolase catalyzes the cleavage of D-fructose 1,6-bisphosphate to yield dihydroxyacetone phosphate and D-glyceraldehyde 3-phosphate. The active form of aldolase is a homotetramer. Three aldolase isozymes have been identified which differ in their patterns of expression in various adult tissues and during development but are otherwise functionally indistinguishable (Ali and Cox 1995; Freemont et al. 1984, 1988).
25. Efflux of glucose from the endoplasmic reticulum: Glc [endoplasmic reticulum lumen] [endoplasmic reticulum lumen] => Glc [extracellular region] [extracellular region]
   Reactome R-HSA-198458, PMID 11879177, PMID 11882499, PMID 16314530
   Glucose generated within the endoplasmic reticulum is exported from the cell. Several mechanisms for this transport process have been proposed but experimental data remain incomplete and contradictory (e.g., Hosokawa and Thorens 2002; Fehr et al. 2005; Van Schaftingen and Gerin 2002).
26. D-fructose 6-phosphate + ATP => D-fructose 2,6-bisphosphate + ADP: ATP [cytosol] [cytosol] + Fru(6)P [cytosol] [cytosol] => D-Fructose 2,6-bisphosphate [cytosol] [cytosol] + ADP [cytosol] [cytosol]
   catalyst: PFKFB dimers [cytosol] [cytosol]
   stimulator: D-Fructose 2,6-bisphosphate [cytosol] [cytosol]
   Reactome R-HSA-71802, GO:0045821, GO:0003873, EC 2.7.1.105, PMID 2837207, PMID 9464277, PMID 15896703, PMID 10095107, PMID 3052289, PMID 7574501
   The 6-phosphofructo-2-kinase activity of cytosolic PFKFB (6-phosphofructo-2-kinase/fructose-2,6-biphosphatase) homodimer catalyzes the reaction of fructose 6-phosphate and ATP to form fructose 2,6-bisphosphate and ADP (Pilkis et al. 1988). Fructose 2,6-bisphosphate is not itself on the pathway of glycolysis. Rather, it acts as a positive allosteric effector of phosphofructokinase 1, greatly increasing the rate of synthesis of fructose 1,6-bisphosphate and hence the overall rate of glycolysis. The conversion of PFKFB between its dephosphorylated form, which catalyzes the synthesis of fructose 2,6-bisphosphate as described here, and its phosphorylated form, which catalyzes the hydrolysis of fructose 2,6-bisphosphate to fructose 6-phosphate and orthophosphate plays a central role in the short
27. G6PC hydrolyzes glucose 6-phosphate to form glucose and orthophosphate (liver): H2O [endoplasmic reticulum lumen] [endoplasmic reticulum lumen] + G6P [endoplasmic reticulum lumen] [endoplasmic reticulum lumen] => Pi [endoplasmic reticulum lumen] [endoplasmic reticulum lumen] + Glc [endoplasmic reticulum lumen] [endoplasmic reticulum lumen]
   catalyst: G6PC [endoplasmic reticulum membrane] [endoplasmic reticulum membrane]
   Reactome R-HSA-71825, GO:0004346, EC 3.1.3.9, PMID 7573034, PMID 12093795, PMID 8211187, PMID 18449899, PMID 11879177
   Glucose-6-phosphatase (G6PC) associated with the inner face of the endoplasmic reticulum membrane catalyzes the hydrolysis of glucose-6-phosphate to glucose and orthophosphate. This reaction is essentially irreversible (Lei et al. 1993, Ghosh et al. 2002). Defects in glucose-6-phosphatase are the cause of glycogen storage disease type 1a (Lei et al. 1993, 1995, Chou and Mansfield 2008).
28. Pyruvate + CO2 + ATP => ADP + Orthophosphate + Oxaloacetate: CO2 [mitochondrial matrix] [mitochondrial matrix] + ATP [mitochondrial matrix] [mitochondrial matrix] + PYR [mitochondrial matrix] [mitochondrial matrix] => ADP [mitochondrial matrix] [mitochondrial matrix] + Pi [mitochondrial matrix] [mitochondrial matrix] + OAA [mitochondrial matrix] [mitochondrial matrix]
   catalyst: pyruvate carboxylase holoenzyme [mitochondrial matrix] [mitochondrial matrix]
   stimulator: Ac-CoA [mitochondrial matrix] [mitochondrial matrix]
   Reactome R-HSA-70501, GO:0004736, EC 6.4.1.1, PMID 12437512, PMID 10229653
   The carboxylation of pyruvate to form oxaloacetate, catalyzed by mitochondrial pyruvate carboxylase, is an irreversible and allosterically regulated reaction (Jitrapakdee and Wallace 1999).
29. PGP:Mg2+ dimer hydrolyses 3PG to glycerol: 3PG [cytosol] [cytosol] + H2O [cytosol] [cytosol] => Glycerol [cytosol] [cytosol] + Pi [cytosol] [cytosol]
   catalyst: PGP:Mg2+ dimer [cytosol] [cytosol]
   Reactome R-HSA-8955794, GO:0006114, GO:0043136, PMID 26755581
   Glycerol-3-phosphate (aka 3-phospho-D-glycerate, 3PG) is a metabolic intermediate of glucose, lipid and energy metabolism. Its cellular levels may be regulated by cytosolic glycerol-3-phosphate phosphatase (PGP aka G3PP), which hydrolyses 3PG to glycerol. PGP functions as a homodimer, binding one Mg2+ ion per subunit. The function of the human protein is inferred from rat Pgp characterisation and functional studies (Mugabo et al. 2016).
30. malate [mitochondrial matrix] + alpha-ketoglutarate [cytosol] <=> malate [cytosol] + alpha-ketoglutarate [mitochondrial matrix]: MAL [mitochondrial matrix] [mitochondrial matrix] + 2OG [cytosol] [cytosol] => 2OG [mitochondrial matrix] [mitochondrial matrix] + MAL [cytosol] [cytosol]
   catalyst: SLC25A11 homodimer [mitochondrial inner membrane] [mitochondrial inner membrane]
   Reactome R-HSA-198440, GO:0015367, PMID 16920706, PMID 8597574, PMID 4687397
   The SLC25A11 transport protein in the inner mitochondrial membrane mediates the reversible exchange of mitochondrial malate and cytosolic alpha-ketoglutarate (2-oxoglutarate). Qualitative evidence for this process comes from studies of the human protein (Kabe et al. 2006); kinetic details are inferred from stdies of rat mitochondria under conditions in which only the one transport protein appears to be active (Sluse et al. 1973). The dimeric state of the transport protein is inferred from studies of its bovine homologue (Bisaccia et al. 1996).
31. GNPDA1,2 hexamers deaminate GlcN6P to Fru(6)P: GlcN6P [cytosol] [cytosol] + H2O [cytosol] [cytosol] => NH4+ [cytosol] [cytosol] + Fru(6)P [cytosol] [cytosol]
   catalyst: GNPDA1,2 hexamers [cytosol] [cytosol]
   Reactome R-HSA-6799604, GO:0006043, GO:0004342, EC 3.5.99.6, PMID 9438414, PMID 12616532, PMID 12965206
   Glucosamine-6-phosphate isomerases 1 and 2 (GNPDA1, 2) catalyse the reversible deamination and with an aldo/keto isomerisation of D-glucosamine 6-phosphate (GlcN6P) to D-fructose 6-phosphate (Fru(6)P) and ammonia (NH3). GNDPA1 and 2 function as homohexamers in the cytosol. This reaction could provide a source of energy from catabolic pathways of hexosamines found in glycoproteins and glycolipids (Wolosker et al. 1998, Zhang et al. 2003, Arreola et al. 2003).
32. oxaloacetate + glutamate <=> aspartate + alpha-ketoglutarate [GOT2]: L-Glu [mitochondrial matrix] [mitochondrial matrix] + OAA [mitochondrial matrix] [mitochondrial matrix] => L-Asp [mitochondrial matrix] [mitochondrial matrix] + 2OG [mitochondrial matrix] [mitochondrial matrix]
   catalyst: GOT2 dimer [mitochondrial matrix] [mitochondrial matrix]
   Reactome R-HSA-70613, GO:0004069, EC 2.6.1.1, PMID 4052435
   Mitochondrial aspartate aminotransferase catalyzes the reversible reaction of oxaloacetate and glutamate to form aspartate and 2-oxoglutarate (alpha-ketoglutarate) (Martini et al. 1985). The active form of the enzyme is inferred to be a dimer with one molecule of pyridoxal phosphate associated with each monomer.
33. BPGM dimer isomerises 1,3BPG to 2,3BPG: 1,3BPG [cytosol] [cytosol] => 2,3BPG [cytosol] [cytosol]
   catalyst: BPGM dimer [cytosol] [cytosol]
   Reactome R-HSA-6798335, GO:1901136, GO:0004082, EC 5.4.2.4, PMID 5687724, PMID 4555506
   Bisphosphoglycerate mutase (BPGM) is an erythrocyte-specific trifunctional enzyme. One of its functions is the isomerisation of 1,3-bisphosphoglycerate (1,3BPG) to 2,3-bisphosphoglycerate (2,3BPG) (Rose 1968). In red blood cells, 2,3BPG is the main allosteric effector of hemoglobin, binding preferentially to the deoxygenated hemoglobin tetramer, thus reducing oxygen affinity (Arnone 1972).
34. 1,3-bisphospho-D-glycerate + NADH + H+ <=> D-glyceraldehyde 3-phosphate + Orthophosphate + NAD+: NADH [cytosol] [cytosol] + 1,3BPG [cytosol] [cytosol] + H+ [cytosol] [cytosol] => NAD+ [cytosol] [cytosol] + Pi [cytosol] [cytosol] + GA3P [cytosol] [cytosol]
   catalyst: GAPDH tetramers [cytosol] [cytosol]
   Reactome R-HSA-70482, GO:0004365, EC 1.2.1.12, PMID 7144574, PMID 183598, PMID 10714828, PMID 3170585
   The reversible reduction of 1,3-bisphosphoglycerate to form glyceraldehyde-3-phosphate is catalyzed by cytosolic glyceraldehyde-3-phosphate dehydrogenase tetramer.There are multiple human glyceraldehyde 3-phosphate dehydrogenase-like pseudogenes, but only one glyceraldehyde 3-phosphate dehydrogenase gene expressed in somatic tissue (Benham and Povey 1989). Consistent with this conclusion, the homogeneous enzymes purified from various human tissues had indistinguishable physical and immunochemical properties (Heinz and Freimuller 1982), and studies of human erythrocytes of various ages suggested that variant forms of the enzyme arise as a result of post-translational modifications (Edwards et al. 1976). There is, however, an authentic second isoform of glyceraldehyde 3-phosphate dehydrogena
35. NPC transports GCK1:GKRP from cytosol to nucleoplasm: GCK1:GKRP complex [cytosol] [cytosol] => GCK1:GKRP complex [nucleoplasm] [nucleoplasm]
   catalyst: Nuclear Pore Complex (NPC) [nuclear envelope] [nuclear envelope]
   Reactome R-HSA-170796, GO:0017056, PMID 10601273
   The complex of glucokinase (GCK1) and glucokinase regulatory protein (GKRP) is translocated to the nucleus via the nuclear pore (Shiota et al. 1999).
36. nucleoplasmic GCK1:GKRP complex => glucokinase (GCK1) + glucokinase regulatory protein (GKRP): GCK1:GKRP complex [nucleoplasm] [nucleoplasm] => GCKR [nucleoplasm] [nucleoplasm] + GCK [nucleoplasm] [nucleoplasm]
   stimulator: Glc [nucleoplasm] [nucleoplasm]
   Reactome R-HSA-170810, PMID 10601273
   In the presence of high glucose concentrations, the complex of nucleoplasmic glucokinase (GCK1) and glucokinase regulatory protein (GKRP) dissociates (Shiota et al. 1999).
37. SLC25A12,13 exchange cytosolic L-Glu for mitochondrial matrix L-Asp: L-Glu [cytosol] [cytosol] + L-Asp [mitochondrial matrix] [mitochondrial matrix] => L-Glu [mitochondrial matrix] [mitochondrial matrix] + L-Asp [cytosol] [cytosol]
   catalyst: SLC25A12,13 [mitochondrial inner membrane] [mitochondrial inner membrane]
   Reactome R-HSA-372448, GO:0015172, PMID 11566871, PMID 10642534, PMID 10369257, PMID 12602510
   Calcium-binding mitochondrial carrier proteins Aralar1 and Aralar2 (SLC25A12 and SLC25A13 respectively), located in the inner mitochondrial membrane, mediate the exchange of cytosolic aspartate and mitochondrial glutamate (Palmieri et al. 2001). The exchange is physiologically irreversible because of the potential across the inner mitochondrial membrane (positive outside, negative inside). In the body, SLC25A12 is found mainly in heart, skeletal muscle, and brain, while SCL25A13 is widely expressed but most abundant in liver (del Arco et al. 2000; Palmieri et al. 2001). Defects in SLC25A13 are associated with type II citrullinemia, characterised by a liver-specific deficiency of the urea cycle enzyme argininosuccinate synthase (Kobayashi et al. 1999, Saheki et al. 2002).
38. ATP + 3-Phospho-D-glycerate <=> ADP + 1,3-bisphospho-D-glycerate: 3PG [cytosol] [cytosol] + ATP [cytosol] [cytosol] => 1,3BPG [cytosol] [cytosol] + ADP [cytosol] [cytosol]
   catalyst: PGK complexes [cytosol] [cytosol]
   Reactome R-HSA-70486, GO:0004618, EC 2.7.2.3, PMID 7391027, PMID 6771269
   Cytosolic phosphoglycerate kinase complexed with magnesium catalyzes the reversible phosphorylation of 3-phosphoglycerate to form 1,3-bisphosphoglycerate (Huang et al. 1980a, 1980b).
39. PGM2L1:Mg2+ phosphorylates G6P to G1,6BP: G6P [cytosol] [cytosol] + 1,3BPG [cytosol] [cytosol] => G1,6BP [cytosol] [cytosol] + 3PG [cytosol] [cytosol] + H+ [cytosol] [cytosol]
   catalyst: PGM2L1:Mg2+ [cytosol] [cytosol]
   Reactome R-HSA-8955760, GO:0051156, GO:0047933, EC 2.7.1.106, PMID 18927083, PMID 17804405
   1,3-bisphosphoglycerate (1,3BPG) is the first energy rich intermediate of glycolysis. Cytosolic glucose 1,6-bisphosphate synthase (PGM2L1) utilises 1,3BPG as a phosphate donor to phosphorylate a series of 1-phosphate sugars. Although 5- and 6-phosphate sugars are poor substrates for PGM2L1, glucose 6-phosphate (G6P) is the exception (Maliekal et al. 2007, Veiga-da-Cunha et al. 2008). PGM2L1 complexed with Mg2+ as cofactor, phosphorylates G6P to glucose 1,6-bisphosphate (G1,6BP), a cofactor for phosphomutases and a putative regulator of glycolysis. PGM2L1 is mainly expressed in brain where its activity is particularly high (Maliekal et al. 2007).
40. glucokinase [nucleoplasm] => glucokinase [cytosol]: GCK [nucleoplasm] [nucleoplasm] => GCK [cytosol] [cytosol]
   Reactome R-HSA-170825, PMID 10601273
   Free glucokinase (GCK1) leaves the nucleus via the nuclear pore. While the GCK1 protein contains a nuclear export sequence motif, the molecular details of the GCK1 export process remain to be worked out (Shiota et al. 1999).
41. ADPGK:Mg2+ phosphorylates Glc to G6P: ADP [cytosol] [cytosol] + Glc [cytosol] [cytosol] => AMP [cytosol] [cytosol] + G6P [cytosol] [cytosol]
   catalyst: ADPGK:Mg2+ [endoplasmic reticulum membrane] [endoplasmic reticulum membrane]
   Reactome R-HSA-5696021, GO:0061620, GO:0043843, EC 2.7.1.147, PMID 23168256, PMID 22219026
   Glucose phosphorylation is a central event in cellular metabolism. ADP-dependent glucokinase (ADPGK) can phosphorylate glucose (Glc) using ADP as the phosphate donor to glucose 6-phopshate (G6P). To date, it has not been established whether this phosphorylation supports a significant role in priming glucose for a metabolic fate other than glycolysis (Richter et al. 2012). Stdies of metabolic changes during T cell activation suggest a role for it there (Kaminski et al. 2012).
42. 2-Phospho-D-glycerate <=> Phosphoenolpyruvate + H2O: 2PG [cytosol] [cytosol] => H2O [cytosol] [cytosol] + PEP [cytosol] [cytosol]
   catalyst: enolase dimer [cytosol] [cytosol]
   Reactome R-HSA-71660, GO:0004634, EC 4.2.1.11, PMID 11506403, PMID 3529090, PMID 3208766, PMID 4413246, PMID 2462567
   Cytosolic enolase catalyzes the reversible reaction of 2 phosphoglycerate to form phosphoenolpyruvate and water, elevating the transfer potential of the phosphoryl group.Enolase is a homodimer and requires Mg++ for activity. Three isozymes have been purified and biochemically characterized. The alpha isoform is expressed in many normal human tissues (Giallongo et al. 1986). The beta isoform is expressed in muscle. Evidence for its function in vivo in humans comes from studies of a patient in whom a point mutation in the gene encoding the enzyme was associated specifically with reduced enolase activity in muscle extracts and with other symptoms consistent with a defect in glycolysis (Comi et al. 2001). The gamma isoform of human enolase is normally expressed in neural tissue and is of possi
43. malate + NAD+ <=> oxaloacetate + NADH + H+: NAD+ [cytosol] [cytosol] + MAL [cytosol] [cytosol] => NADH [cytosol] [cytosol] + H+ [cytosol] [cytosol] + OA [cytosol] [cytosol]
   catalyst: malate dehydrogenase 1 dimer [cytosol] [cytosol]
   Reactome R-HSA-198508, GO:0030060, EC 1.1.1.37, PMID 15565635, PMID 2775751
   Cytosolic malate dehydrogenase catalyzes the reaction of malate and NAD+ to form oxaloacetate and NADH + H+ (Lo et al. 2005). The dimeric structure of the human dehydrogenase is inferred from that established for its well-studied pig homolog (Birktoft et al. 1989).
44. D-fructose 1,6-bisphosphate + H2O => D-fructose 6-phosphate + orthophosphate: F1,6PP [cytosol] [cytosol] + H2O [cytosol] [cytosol] => Pi [cytosol] [cytosol] + Fru(6)P [cytosol] [cytosol]
   catalyst: FBP tetramer [cytosol] [cytosol]
   inhibitor: AMP [cytosol] [cytosol]
   Reactome R-HSA-70479, GO:0042132, EC 3.1.3.11, PMID 9382095, PMID 9678974
   Cytosolic fructose-1,6-bisphosphatase catalyzes the physiologically irreversible hydrolysis of fructose-1,6-bisphosphate to form fructose-6-phosphate and orthophosphate. In the body, two isoforms of the enzyme are expressed, one ubiquitous and one muscle-specific (Kikawa et al. 1997; Tillmann and Eschrich 1998).